Organism: Homo sapiens
EC: 2.5.1.16
Copies in the complex: 2

Reactions catalysed:
S-Adenosylmethioninamine + Putrescine => 5'-Methylthioadenosine + Spermidine

Function:
Catalyzes the production of spermidine from putrescine and decarboxylated S-adenosylmethionine (dcSAM). Has a strong preference for putrescine as substrate, and has very low activity towards 1,3-diaminopropane. Has extremely low activity towards spermidine.

Enzyme or complex: Spermidine synthase (SRM, UniProt P19623)